Possible Homo sapiens genes, matched automatically to the figure's text: STAT1, EGFR, TNF, MUC1, CD38, SYK, MTOR, STAT3

Caption: Mechanistic overview of targeting PD-1/PD-L1 by bioactive natural compounds. Various natural compounds inhibit signaling pathways involving JAK-STAT and Ras/Raf. Berberine, for example, decreases PD-L1 and Ki-67 levels while increasing cleaved caspase-3. Apigenin and luteolin inhibit IFN-γ-induced PD-L1 expression and STAT3 phosphorylation. Curcumol reduces HIF-1α and VEGF protein levels, limiting crosstalk between STAT3 and HIF-1α pathways and restricting tumor growth. Evodiamine significantly reduces MUC1-C expression, modulating tumor development. Licochalcone A negatively regulates NF-κB and Ras/Raf/MEK signaling pathways. Erianin regulates Ras, VEGF, and HIF-1α expression, inhibiting tumoral growth. β-elemene inhibits p-Akt expression, while lycopene reduces IL-4 and IL-10 levels, enhancing antitumoral T cell activity. Panaxadiol restores T-lymphocytes’ tumor-killing activity, and sativan and polydatin regulate miRNA levels, controlling tumoral cell cycle pathways. Shikonin leads to CSN5 inactivation, degrading PD-L1, and activating tumor infiltration by T cells. HIF-1α hypoxia-inducible factor 1-α, EGFR epidermal growth factor receptor, ERK extracellular signal-related kinases, IFN-γ interferon-γ, JAK Janus kinase, MUC1 mucin 1, mTOR mammalian target of rapamycin, NF-κB nuclear factor-κB, PD-1 programmed cell death protein 1, PD-L1 programmed cell death ligand 1, Ras rat sarcoma virus, Raf rapidly accelerated fibrosarcoma, STAT signal transducer and activator of transcription, Syk spleen associated tyrosine kinase, TAMs tumor-associated macrophages, TNF-α tumor necrosis factor-α, THC ( −)-trans-∆9-tetrahydrocannabinol, IκB inhibitor of nuclear factor-κB, CD cluster of differentiation, CSN5 constitutive photomorphogenic-9 signalosome 5, COP9 signalosome subunit 5
Paper: Role of PD-1/PD-L1 signaling axis in oncogenesis and its targeting by bioactive natural compounds for cancer immunotherapy. Yogesh Godiyal, et al. Mil Med Res. 2024;11(NA). PMC11654217, F4
Pathway figure: Mechanistic overview of targeting PD-1/PD-L1 by bioactive natural compounds
